Automatic matches of the figure's words to Homo sapiens gene names (unchecked): BRCA1, CHEK2, TP53BP1, ATF1, RAD17, SMARCD3, CDKN1B

Caption: Model showing the effect of miR-182-5p on the DNA repair pathway. When a cell undergoes double-strand breaks (DSB), “sensor” genes activate a signaling cascade including transducer and effector genes that leads to an efficient repair of the DNA damage. Under this model, miR-182-5p-mediated deregulation of the DNA damage response pathway (orange) typically results in impaired DNA repair with subsequent effects on the cell cycle, apoptosis, or genetic stability leading to tumorigenesis. We have also highlighted previously validated and novel targets that we have mechanistically shown to interact with miR-182-5p, belonging to the DNA damage response pathway.
Paper: MicroRNA-182-5p targets a network of genes involved in DNA repair. Keerthana Krishnan, et al. RNA. 2013 Feb;19(2):230-242. PMC3543090, F8
Pathway figure: Model showing the effect of miR-182-5p on the DNA repair pathway
